MNXR113270: S-adenosyl-L-methionine:trans-resveratrol 3-O-methyltransferase

Reaction: S-adenosyl-L-homocysteine (MNXM1102167) + H(+) (MNXM1) + 3-methoxy-4',5-dihydroxy-trans-stilbene (MNXM2938) = S-adenosyl-L-methionine (MNXM1363767) + trans-resveratrol (MNXM727883)
Mass and charge balanced.
EC numbers: 2.1.1.240 (trans-resveratrol di-O-methyltransferase)

The same reaction in each source database:
- KEGG R09870 (S-adenosyl-L-methionine:trans-resveratrol 3-O-methyltransferase): S-Adenosyl-L-methionine + Resveratrol <=> S-Adenosyl-L-homocysteine + 3-Methoxy-4',5-dihydroxy-trans-stilbene
- MetaCyc RXN-11895: S-adenosyl-L-methionine + trans-resveratrol => 3-methoxy-4',5-dihydroxy-trans-stilbene + S-adenosyl-L-homocysteine + H+
- Rhea 32111: trans-resveratrol + S-adenosyl-L-methionine = 3-methoxy-4',5-dihydroxy-trans-stilbene + S-adenosyl-L-homocysteine + H(+)
- ModelSEED rxn16710 (S-adenosyl-L-methionine:trans-resveratrol 3-O-methyltransferase; R09870; resveratrol O-methyltransferase): S-Adenosyl-L-methionine + Resveratrol = S-Adenosyl-homocysteine + H+ + 3-Methoxy-4',5-dihydroxy-trans-stilbene
